RHEA:15889: glutaminase (part 1 of 7)

Enzyme classification: EC 3.5.1.2, glutaminase; EC 3.5.1.38, glutamin-(asparagin-)ase
Equation: L-glutamine + H2O = L-glutamate + NH4(+)
Left side:
- L-glutamine [L-glutamine zwitterion]: CHEBI:58359; formula C5H10N2O3, charge 0; SMILES NC(=O)CC[C@H]([NH3+])C(=O)[O-]
- H2O [water]: CHEBI:15377; formula H2O, charge 0; SMILES O
Right side:
- L-glutamate [L-glutamate(1−)]: CHEBI:29985; formula C5H8NO4, charge -1; SMILES [NH3+][C@@H](CCC(=O)[O-])C(=O)[O-]
- NH4(+) [ammonium]: CHEBI:28938; formula H4N, charge 1; SMILES [NH4+]
Reaction SMILES (left to right): NC(=O)CC[C@H]([NH3+])C(=O)[O-].[H]O[H]>>[NH3+][C@@H](CCC(=O)[O-])C(=O)[O-].[H][N+]([H])([H])[H]
Status: approved, chemically balanced.
Gene Ontology function: GO:0004359 glutaminase activity
Cross-references: EcoCyc GLUTAMIN-RXN; MetaCyc GLUTAMIN-RXN; M-CSA M0301; Reactome R-HSA-70609.5; KEGG R00256
Comment: RHEA:15889 part of RHEA:11672 RHEA:15889 part of RHEA:11680 RHEA:15889 part of RHEA:12128 RHEA:15889 part of RHEA:12228 RHEA:15889 part of RHEA:13753 RHEA:15889 part of RHEA:14513 RHEA:15889 part of RHEA:15501 RHEA:15889 part of RHEA:17521 RHEA:15889 part of RHEA:18633 RHEA:15889 part of RHEA:21732 RHEA:15889 part of RHEA:24793 RHEA:15889 part of RHEA:26426 RHEA:15889 part of RHEA:31507 RHEA:15889 part of RHEA:57928 RHEA:15889 part of RHEA:69568

Enzymes curated in Swiss-Prot (2410 proteins, 929 organisms):
- Arabidopsis thaliana (Mouse-ear cress): PDX2, Probable pyridoxal 5'-phosphate synthase subunit PDX2 (Q8LAD0; experimental; PMID:17468224); GATA, Glutamyl-tRNA(Gln) amidotransferase subunit A, chloroplastic/mitochondrial (Q9LI77; by sequence model); CARA, Carbamoyl phosphate synthase small chain, chloroplastic (Q9LVW7; by similarity); HISN4, Imidazole glycerol phosphate synthase hisHF, chloroplastic (Q9SZ30)
- Aspergillus oryzae (strain ATCC 42149 / RIB 40) (Yellow koji mold): gtaA, Glutaminase A (Q2U4L7; experimental; PMID:10952006); cpa1, Carbamoyl phosphate synthase arginine-specific small chain (Q2U913; by similarity)
- Bacillus subtilis (strain 168): gatA, Aspartyl/glutamyl-tRNA(Asn/Gln) amidotransferase subunit A (O06491; by sequence model); glsA2, Glutaminase 2 (O07637; experimental; PMID:18459799); glsA1, Glutaminase 1 (O31465; experimental; PMID:18459799); hisH, Imidazole glycerol phosphate synthase subunit HisH (O34565); purQ, Phosphoribosylformylglycinamidine synthase subunit PurQ (P12041; experimental; PMID:15301530); purL, Phosphoribosylformylglycinamidine synthase subunit PurL (P12042; experimental; PMID:15301530); pyrG, CTP synthase (P13242; by sequence model); pyrAA, Carbamoyl phosphate synthase pyrimidine-specific small chain (P25993; by sequence model); carA, Carbamoyl phosphate synthase arginine-specific small chain (P36838; by sequence model); pdxT, Pyridoxal 5'-phosphate synthase subunit PdxT (P37528; experimental; PMID:16030023)
- Escherichia coli (strain K12): carA, Carbamoyl phosphate synthase small chain (P0A6F1; experimental; PMID:4944634); glsA2, Glutaminase 2 (P0A6W0; experimental; PMID:18459799); pyrG, CTP synthase (P0A7E5; experimental; PMID:11336655, PMID:8385490); hisH, Imidazole glycerol phosphate synthase subunit HisH (P60595; experimental; PMID:8494895); glsA1, Glutaminase 1 (P77454; experimental; PMID:18459799)
- Homo sapiens (Human): GLS, Glutaminase kidney isoform, mitochondrial (O94925; experimental; PMID:22049910, PMID:22538822, PMID:24451979, PMID:26988803, PMID:28526749, PMID:29317493); ASNS, Asparagine synthetase [glutamine-hydrolyzing] (P08243; physiological direction left-to-right; curator inference; PMID:2564390, PMID:2573597, PMID:31552298, PMID:39627226); CTPS1, CTP synthase 1 (P17812; physiological direction left-to-right; experimental; PMID:16179339, PMID:20739275, PMID:24870241, PMID:28459447); CAD, Multifunctional protein CAD (P27708; by similarity); QRSL1, Glutamyl-tRNA(Gln) amidotransferase subunit A, mitochondrial (Q9H0R6; by sequence model); CTPS2, CTP synthase 2 (Q9NRF8; physiological direction left-to-right; experimental; PMID:31873303); GLS2, Glutaminase liver isoform, mitochondrial (Q9UI32; by similarity)
- Mus musculus (Mouse): Cad, Multifunctional protein CAD (B2RQC6; by similarity); Gls, Glutaminase kidney isoform, mitochondrial (D3Z7P3; experimental; PMID:22228304, PMID:23935106, PMID:27542409); Ctps2, CTP synthase 2 (P70303; physiological direction left-to-right; by similarity); Ctps1, CTP synthase 1 (P70698; physiological direction left-to-right; by similarity); Gls2, Glutaminase liver isoform, mitochondrial (Q571F8; experimental; PMID:22228304); Asns, Asparagine synthetase [glutamine-hydrolyzing] (Q61024; physiological direction left-to-right; by similarity); Qrsl1, Glutamyl-tRNA(Gln) amidotransferase subunit A, mitochondrial (Q9CZN8; by sequence model)
- Neurospora crassa (strain ATCC 24698 / 74-OR23-1A / CBS 708.71 / DSM 1257 / FGSC 987): arg-2, Carbamoyl phosphate synthase arginine-specific small chain (P22572; experimental); pyr-3, Multifunctional protein pyr-3 (Q7S8A6; curator inference; PMID:189179, PMID:5432004); NCU00660, Glutamyl-tRNA(Gln) amidotransferase subunit A, mitochondrial (Q7SHZ2; by sequence model)
- Plasmodium berghei: pdx2, Pyridoxal 5'-phosphate synthase subunit Pdx2 (Q4PJX5; experimental; PMID:22244765)
- Plasmodium falciparum (isolate 3D7): PDX2, Pyridoxal 5'-phosphate synthase subunit PDX2 (Q8IIK4; experimental; PMID:15590634, PMID:16339145, PMID:22244765)
- Pseudomonas fluorescens biotype A: ansB, Glutaminase-asparaginase (O68897; experimental; PMID:10499283)
- Rattus norvegicus (Rat): Gls, Glutaminase kidney isoform, mitochondrial (P13264; experimental; PMID:1991024, PMID:22228304); Gls2, Glutaminase liver isoform, mitochondrial (P28492; by similarity); Asns, Asparagine synthetase [glutamine-hydrolyzing] (P49088; physiological direction left-to-right; by similarity); Qrsl1, Glutamyl-tRNA(Gln) amidotransferase subunit A, mitochondrial (Q5FWT5; by sequence model); Ctps2, CTP synthase 2 (Q5U2N0; physiological direction left-to-right; by similarity)
- Saccharomyces cerevisiae (strain ATCC 204508 / S288c) (Baker's yeast): CPA1, Carbamoyl phosphate synthase arginine-specific small chain (P07258; experimental; PMID:206535, PMID:206652); URA2, Multifunctional protein URA2 (P07259; curator inference; PMID:5856369); HIS7, Imidazole glycerol phosphate synthase hisHF (P33734); SNO3, Probable pyridoxal 5'-phosphate synthase subunit SNO3 (P43544; by similarity); SNO2, Probable pyridoxal 5'-phosphate synthase subunit SNO2 (P53823; by similarity); SNO1, Pyridoxal 5'-phosphate synthase subunit SNO1 (Q03144; experimental; PMID:14764090); HER2, Glutamyl-tRNA(Gln) amidotransferase subunit A, mitochondrial (Q03557; by sequence model)
- Staphylococcus aureus (strain COL): gatD, Lipid II isoglutaminyl synthase (glutamine-hydrolyzing) subunit GatD (A0A0H2WZ38; experimental; PMID:29593310); hisH, Imidazole glycerol phosphate synthase subunit HisH (Q5HCM2; by sequence model); pyrG, CTP synthase (Q5HE73; by sequence model); gatA, Aspartyl/glutamyl-tRNA(Asn/Gln) amidotransferase subunit A (Q5HEM2; by sequence model); carA, Carbamoyl phosphate synthase small chain (Q5HGN0; by sequence model); purQ, Phosphoribosylformylglycinamidine synthase subunit PurQ (Q5HH16; by sequence model); pdxT, Pyridoxal 5'-phosphate synthase subunit PdxT (Q5HIF4; by sequence model)
- Staphylococcus aureus (strain N315): gatD, Lipid II isoglutaminyl synthase (glutamine-hydrolyzing) subunit GatD (A0A0H3JN63; experimental; PMID:22291598); gatA, Aspartyl/glutamyl-tRNA(Asn/Gln) amidotransferase subunit A (P63489; by sequence model); hisH, Imidazole glycerol phosphate synthase subunit HisH (P64364; by sequence model); pyrG, CTP synthase (P99072; by sequence model); carA, Carbamoyl phosphate synthase small chain (P99147; by sequence model); purQ, Phosphoribosylformylglycinamidine synthase subunit PurQ (P99166; by sequence model); pdxT, Pyridoxal 5'-phosphate synthase subunit PdxT (Q7A7A1; by sequence model)
- Streptococcus pneumoniae (strain ATCC BAA-255 / R6): carA, Carbamoyl phosphate synthase small chain (P63734; by sequence model); gatD, Lipid II isoglutaminyl synthase (glutamine-hydrolyzing) subunit GatD (Q8DNZ8; experimental; PMID:30093673); pdxT, Pyridoxal 5'-phosphate synthase subunit PdxT (Q8DP72; by sequence model); pyrG, CTP synthase (Q8DQY0; by sequence model); gatA, Aspartyl/glutamyl-tRNA(Asn/Gln) amidotransferase subunit A (Q8DR10; by sequence model)
- Acaryochloris marina (strain MBIC 11017): hisH, Imidazole glycerol phosphate synthase subunit HisH (B0BYP8; by sequence model); gatA, Aspartyl/glutamyl-tRNA(Asn/Gln) amidotransferase subunit A (B0C269; by sequence model); purQ, Phosphoribosylformylglycinamidine synthase subunit PurQ (B0C7S1; by sequence model); glsA, Glutaminase (B0C9Y4; by sequence model); pyrG, CTP synthase (B0CBC7; by sequence model)
- Acetivibrio thermocellus (strain ATCC 27405 / DSM 1237 / JCM 9322 / NBRC 103400 / NCIMB 10682 / NRRL B-4536 / VPI 7372) (Clostridium thermocellum): pyrG, CTP synthase (A3DGR3; by sequence model)
- Acidiphilium cryptum (strain JF-5): pyrG, CTP synthase (A5FXW7; by sequence model)
- Acidithiobacillus ferrooxidans (strain ATCC 23270 / DSM 14882 / CIP 104768 / NCIMB 8455) (Ferrobacillus ferrooxidans (strain ATCC 23270)): pyrG, CTP synthase (B7J6R2; by sequence model)
- Acidithiobacillus ferrooxidans (strain ATCC 53993 / BNL-5-31) (Leptospirillum ferrooxidans (ATCC 53993)): pyrG, CTP synthase (B5EPM5; by sequence model)
- Acidobacterium capsulatum (strain ATCC 51196 / DSM 11244 / BCRC 80197 / JCM 7670 / NBRC 15755 / NCIMB 13165 / 161): pyrG, CTP synthase (C1F1E7; by sequence model); gatA, Aspartyl/glutamyl-tRNA(Asn/Gln) amidotransferase subunit A (C1F857; by sequence model)
- Acidothermus cellulolyticus (strain ATCC 43068 / DSM 8971 / 11B): gatA, Aspartyl/glutamyl-tRNA(Asn/Gln) amidotransferase subunit A (A0LSR0; by sequence model); pyrG, CTP synthase (A0LUA5; by sequence model); pdxT, Pyridoxal 5'-phosphate synthase subunit PdxT (A0LUK9; by sequence model)
- Acidovorax ebreus (strain TPSY) (Diaphorobacter sp. (strain TPSY)): pyrG, CTP synthase (B9MEQ7; by sequence model)
- Acidovorax sp. (strain JS42): pyrG, CTP synthase (A1W4R3; by sequence model)
- Acinetobacter baumannii (strain AB0057): gatA, Aspartyl/glutamyl-tRNA(Asn/Gln) amidotransferase subunit A (B7I7N2; by sequence model); pyrG, CTP synthase (B7I920; by sequence model)
- Acinetobacter baumannii (strain AB307-0294): gatA, Aspartyl/glutamyl-tRNA(Asn/Gln) amidotransferase subunit A (B7GXC5; by sequence model); pyrG, CTP synthase (B7H225; by sequence model)
- Acinetobacter baumannii (strain ACICU): gatA, Aspartyl/glutamyl-tRNA(Asn/Gln) amidotransferase subunit A (B2HY00; by sequence model); pyrG, CTP synthase (B2I2A7; by sequence model)
- Acinetobacter baumannii (strain ATCC 17978 / DSM 105126 / CIP 53.77 / LMG 1025 / NCDC KC755 / 5377): pyrG, CTP synthase (A3M5Y3; by sequence model); gatA, Aspartyl/glutamyl-tRNA(Asn/Gln) amidotransferase subunit A (A3M8F1; by sequence model)
- Acinetobacter baumannii (strain AYE): pyrG, CTP synthase (B0V675; by sequence model); gatA, Aspartyl/glutamyl-tRNA(Asn/Gln) amidotransferase subunit A (B0VEN3; by sequence model)
- Acinetobacter baumannii (strain SDF): pyrG, CTP synthase (B0VQI6; by sequence model); gatA, Aspartyl/glutamyl-tRNA(Asn/Gln) amidotransferase subunit A (B0VS13; by sequence model)
- Acinetobacter baylyi (strain ATCC 33305 / BD413 / ADP1): hisH, Imidazole glycerol phosphate synthase subunit HisH (Q6F7A7; by sequence model); carA, Carbamoyl phosphate synthase small chain (Q6F8M7; by sequence model); pyrG, CTP synthase (Q6FAT7; by sequence model); gatA, Aspartyl/glutamyl-tRNA(Asn/Gln) amidotransferase subunit A (Q6FDY3; by sequence model)
- Acinetobacter glutaminasificans: ansB, Glutaminase-asparaginase (P10172)
- Actinobacillus pleuropneumoniae serotype 3 (strain JL03): pyrG, CTP synthase (B0BS41; by sequence model); pdxT, Pyridoxal 5'-phosphate synthase subunit PdxT (B0BUD1; by sequence model)
- Actinobacillus pleuropneumoniae serotype 5b (strain L20): pyrG, CTP synthase (A3MYK8; by sequence model); pdxT, Pyridoxal 5'-phosphate synthase subunit PdxT (A3MZT9; by sequence model)
- Actinobacillus pleuropneumoniae serotype 7 (strain AP76): pdxT, Pyridoxal 5'-phosphate synthase subunit PdxT (B3GXB7; by sequence model); pyrG, CTP synthase (B3GZX8; by sequence model)
- Actinobacillus succinogenes (strain ATCC 55618 / DSM 22257 / CCUG 43843 / 130Z): pyrG, CTP synthase (A6VR01; by sequence model)
- Aedes aegypti (Yellowfever mosquito) (Culex aegypti): GatA, Glutamyl-tRNA(Gln) amidotransferase subunit A, mitochondrial (Q17H91; by sequence model)
- Aeromonas hydrophila subsp. hydrophila (strain ATCC 7966 / DSM 30187 / BCRC 13018 / CCUG 14551 / JCM 1027 / KCTC 2358 / NCIMB 9240 / NCTC 8049): pyrG, CTP synthase (A0KGH2; by sequence model); glsA, Glutaminase (A0KNV3; by sequence model)
- Aeromonas salmonicida (strain A449): glsA, Glutaminase (A4SJB3; by sequence model); pyrG, CTP synthase (A4SRC2; by sequence model)
- Aeropyrum pernix (strain ATCC 700893 / DSM 11879 / JCM 9820 / NBRC 100138 / K1): gatA, Aspartyl/glutamyl-tRNA(Asn/Gln) amidotransferase subunit A (Q9YB80; by sequence model); pyrG, CTP synthase (Q9YBJ4; by sequence model); pdxT, Pyridoxal 5'-phosphate synthase subunit PdxT (Q9YFK4; by sequence model)
- Afipia carboxidovorans (strain ATCC 49405 / DSM 1227 / KCTC 32145 / OM5) (Oligotropha carboxidovorans): gatA, Aspartyl/glutamyl-tRNA(Asn/Gln) amidotransferase subunit A (B6JFW2; by sequence model)
- Agathobacter rectalis (strain ATCC 33656 / DSM 3377 / JCM 17463 / KCTC 5835 / VPI 0990) (Eubacterium rectale): gatA, Aspartyl/glutamyl-tRNA(Asn/Gln) amidotransferase subunit A (C4ZHB9; by sequence model)
- Agrobacterium fabrum (strain C58 / ATCC 33970) (Agrobacterium tumefaciens (strain C58)): hisH, Imidazole glycerol phosphate synthase subunit HisH (P58788; by sequence model); carA, Carbamoyl phosphate synthase small chain (Q8UDF7; by sequence model); glsA, Glutaminase (Q8UEA1; by sequence model); pyrG, CTP synthase (Q8UEY5; by sequence model); gatA, Aspartyl/glutamyl-tRNA(Asn/Gln) amidotransferase subunit A (Q8UFS8; by sequence model)
- Ajellomyces capsulatus (strain G186AR / H82 / ATCC MYA-2454 / RMSCC 2432) (Darling's disease fungus) (Histoplasma capsulatum): HCBG_08377, Glutamyl-tRNA(Gln) amidotransferase subunit A, mitochondrial (C0NYZ7; by sequence model)
- Akkermansia muciniphila (strain ATCC BAA-835 / DSM 22959 / JCM 33894 / BCRC 81048 / CCUG 64013 / CIP 107961 / Muc): glsA, Glutaminase (B2UL96; by sequence model); gatA, Aspartyl/glutamyl-tRNA(Asn/Gln) amidotransferase subunit A (B2UMP4; by sequence model); carA, Carbamoyl phosphate synthase small chain (B2URJ0; by sequence model)
- Albidiferax ferrireducens (strain ATCC BAA-621 / DSM 15236 / T118) (Rhodoferax ferrireducens): gatA, Aspartyl/glutamyl-tRNA(Asn/Gln) amidotransferase subunit A (Q21RH9; by sequence model); pyrG, CTP synthase (Q21V39; by sequence model)
- Alcanivorax borkumensis (strain ATCC 700651 / DSM 11573 / NCIMB 13689 / SK2): pyrG, CTP synthase (Q0VQD8; by sequence model); gatA, Aspartyl/glutamyl-tRNA(Asn/Gln) amidotransferase subunit A (Q0VS72; by sequence model)
- Aliarcobacter butzleri (strain RM4018) (Arcobacter butzleri): gatA, Aspartyl/glutamyl-tRNA(Asn/Gln) amidotransferase subunit A (A8ETK8; by sequence model); glsA, Glutaminase (A8EX66; by sequence model)
- Aliivibrio fischeri (strain ATCC 700601 / ES114) (Vibrio fischeri): pyrG, CTP synthase (Q5E325; by sequence model); hisH, Imidazole glycerol phosphate synthase subunit HisH (Q5E635; by sequence model); glsA, Glutaminase (Q5E7S8; by sequence model)
- Aliivibrio fischeri (strain MJ11) (Vibrio fischeri): glsA, Glutaminase (B5F9R6; by sequence model); pyrG, CTP synthase (B5FAG0; by sequence model)
- Aliivibrio salmonicida (strain LFI1238) (Vibrio salmonicida (strain LFI1238)): pyrG, CTP synthase (B6EKL9; by sequence model); glsA, Glutaminase (B6EMU2; by sequence model)
- Alkalilimnicola ehrlichii (strain ATCC BAA-1101 / DSM 17681 / MLHE-1): pyrG, CTP synthase (Q0A7K2; by sequence model); gatA, Aspartyl/glutamyl-tRNA(Asn/Gln) amidotransferase subunit A (Q0ACB5; by sequence model)
- Alkaliphilus metalliredigens (strain QYMF): purQ, Phosphoribosylformylglycinamidine synthase subunit PurQ (A6TLS2; by sequence model); gatA, Aspartyl/glutamyl-tRNA(Asn/Gln) amidotransferase subunit A (A6TTJ8; by sequence model); glsA, Glutaminase (A6TU96; by sequence model)
- Alkaliphilus oremlandii (strain OhILAs) (Clostridium oremlandii (strain OhILAs)): glsA, Glutaminase (A8MIB3; by sequence model)
- Alteromonas mediterranea (strain DSM 17117 / CIP 110805 / LMG 28347 / Deep ecotype): pyrG, CTP synthase (B4RVU4; by sequence model)
- Anaeromyxobacter dehalogenans (strain 2CP-C): purQ, Phosphoribosylformylglycinamidine synthase subunit PurQ (Q2IG97; by sequence model); pyrG, CTP synthase (Q2IH81; by sequence model); gatA, Aspartyl/glutamyl-tRNA(Asn/Gln) amidotransferase subunit A (Q2IH94; by sequence model)
- Anaeromyxobacter dehalogenans (strain ATCC BAA-258 / DSM 21875 / 2CP-1): pyrG, CTP synthase (B8JBN6; by sequence model); gatA, Aspartyl/glutamyl-tRNA(Asn/Gln) amidotransferase subunit A (B8JBQ1; by sequence model)
- Anaeromyxobacter sp. (strain Fw109-5): pyrG, CTP synthase (A7HIF0; by sequence model)
- Anaeromyxobacter sp. (strain K): pyrG, CTP synthase (B4UIT6; by sequence model); gatA, Aspartyl/glutamyl-tRNA(Asn/Gln) amidotransferase subunit A (B4UIV1; by sequence model)
- Anaplasma marginale (strain Florida): pyrG, CTP synthase (B9KHF1; by sequence model); gatA, Aspartyl/glutamyl-tRNA(Asn/Gln) amidotransferase subunit A (B9KIR2; by sequence model)
- Anaplasma marginale (strain St. Maries): gatA, Aspartyl/glutamyl-tRNA(Asn/Gln) amidotransferase subunit A (Q5PAL2; by sequence model); pyrG, CTP synthase (Q5PBX6; by sequence model)
- Anaplasma phagocytophilum (strain HZ): gatA, Aspartyl/glutamyl-tRNA(Asn/Gln) amidotransferase subunit A (Q2GJX4; by sequence model); pyrG, CTP synthase (Q2GLS9; by sequence model)
- Anopheles gambiae (African malaria mosquito): GatA, Glutamyl-tRNA(Gln) amidotransferase subunit A, mitochondrial (Q7QH64; by sequence model)
- Anoxybacillus flavithermus (strain DSM 21510 / WK1): pdxT, Pyridoxal 5'-phosphate synthase subunit PdxT (B7GFL9; by sequence model); purQ, Phosphoribosylformylglycinamidine synthase subunit PurQ (B7GFT7; by sequence model); gatA, Aspartyl/glutamyl-tRNA(Asn/Gln) amidotransferase subunit A (B7GFW3; by sequence model)
- Aquifex aeolicus (strain VF5): gatA, Aspartyl/glutamyl-tRNA(Asn/Gln) amidotransferase subunit A (O66610; by sequence model); carA, Carbamoyl phosphate synthase small chain (O66727; by sequence model); hisH, Imidazole glycerol phosphate synthase subunit HisH (O66943); purQ, Phosphoribosylformylglycinamidine synthase subunit PurQ (O67190; by sequence model); pyrG, CTP synthase (O67353; by sequence model)
- Archaeoglobus fulgidus (strain ATCC 49558 / DSM 4304 / JCM 9628 / NBRC 100126 / VC-16): gatA, Aspartyl/glutamyl-tRNA(Asn/Gln) amidotransferase subunit A (O27955; by sequence model); hisH, Imidazole glycerol phosphate synthase subunit HisH (O28019); carA, Carbamoyl phosphate synthase small chain (O28995; by sequence model); purQ, Phosphoribosylformylglycinamidine synthase subunit PurQ (O29008; by sequence model); pdxT, Pyridoxal 5'-phosphate synthase subunit PdxT (O29741; by sequence model); pyrG, CTP synthase (O29987; by sequence model)
- Aromatoleum aromaticum (strain DSM 19018 / LMG 30748 / EbN1) (Azoarcus sp. (strain EbN1)): pyrG, CTP synthase (Q5NZ71; by sequence model); gatA, Aspartyl/glutamyl-tRNA(Asn/Gln) amidotransferase subunit A (Q5P4D0; by sequence model); hisH, Imidazole glycerol phosphate synthase subunit HisH (Q5P793; by sequence model)
- Arthrobacter sp. (strain FB24): pdxT, Pyridoxal 5'-phosphate synthase subunit PdxT (A0JXB5; by sequence model)
- Aspergillus clavatus (strain ATCC 1007 / CBS 513.65 / DSM 816 / NCTC 3887 / NRRL 1 / QM 1276 / 107): cpa1, Carbamoyl phosphate synthase arginine-specific small chain (A1CA18; by similarity)
- Aspergillus fischeri (strain ATCC 1020 / DSM 3700 / CBS 544.65 / FGSC A1164 / JCM 1740 / NRRL 181 / WB 181) (Neosartorya fischeri): cpa1, Carbamoyl phosphate synthase arginine-specific small chain (A1CZ92; by similarity)
- Aspergillus fumigatus (strain ATCC MYA-4609 / CBS 101355 / FGSC A1100 / Af293) (Neosartorya fumigata): AFUA_3G04130, Glutamyl-tRNA(Gln) amidotransferase subunit A, mitochondrial (Q4WEY4; by sequence model); cpa1, Carbamoyl phosphate synthase arginine-specific small chain (Q4WU09; by similarity)
- Aspergillus nidulans (strain FGSC A4 / ATCC 38163 / CBS 112.46 / NRRL 194 / M139) (Emericella nidulans): pyrABCN, Multifunctional protein pyrABCN (O93937; by similarity); AN9400, Glutamyl-tRNA(Gln) amidotransferase subunit A, mitochondrial (Q5AQN0; by sequence model); cpa-1, Carbamoyl phosphate synthase arginine-specific small chain (Q5BB37; by similarity); hisHF, Imidazole glycerol phosphate synthase hisHF (Q9P4P9)
- Aspergillus niger (strain ATCC MYA-4892 / CBS 513.88 / FGSC A1513): cpa1, Carbamoyl phosphate synthase arginine-specific small chain (A2R9B9; by similarity)
- Aster yellows witches'-broom phytoplasma (strain AYWB): pyrG, CTP synthase (Q2NK04; by sequence model)
- Azoarcus olearius: gatA, Aspartyl/glutamyl-tRNA(Asn/Gln) amidotransferase subunit A (A1K1T5; by sequence model); pyrG, CTP synthase (A1K7F8; by sequence model)
- Azobacteroides pseudotrichonymphae genomovar. CFP2: pdxT, Pyridoxal 5'-phosphate synthase subunit PdxT (B6YQU3; by sequence model)
- Azorhizobium caulinodans (strain ATCC 43989 / DSM 5975 / JCM 20966 / LMG 6465 / NBRC 14845 / NCIMB 13405 / ORS 571): gatA, Aspartyl/glutamyl-tRNA(Asn/Gln) amidotransferase subunit A (A8I9X6; by sequence model); glsA, Glutaminase (A8IEU9; by sequence model)
- Azospirillum brasilense: hisH, Imidazole glycerol phosphate synthase subunit HisH (P18785); pyrG, CTP synthase (P28595; by sequence model)
- Azotobacter vinelandii (strain DJ / ATCC BAA-1303): gatA, Aspartyl/glutamyl-tRNA(Asn/Gln) amidotransferase subunit A (C1DQ37; by sequence model); pyrG, CTP synthase (C1DSS8; by sequence model)
- Bacillus anthracis: pyrG, CTP synthase (Q81JW1; by sequence model); glsA2, Glutaminase 2 (Q81NN0; by sequence model); hisH, Imidazole glycerol phosphate synthase subunit HisH (Q81T60; by sequence model); pdxT, Pyridoxal 5'-phosphate synthase subunit PdxT (Q81W26; by sequence model); carA, Carbamoyl phosphate synthase small chain (Q81WF1; by sequence model); glsA1, Glutaminase 1 (Q81YY0; by sequence model); gatA, Aspartyl/glutamyl-tRNA(Asn/Gln) amidotransferase subunit A (Q81ZE8; by sequence model); purQ, Phosphoribosylformylglycinamidine synthase subunit PurQ (Q81ZH3; by sequence model)
- Bacillus anthracis (strain A0248): pyrG, CTP synthase (C3P2A0; by sequence model); hisH, Imidazole glycerol phosphate synthase subunit HisH (C3P504; by sequence model); pdxT, Pyridoxal 5'-phosphate synthase subunit PdxT (C3P8Q4; by sequence model); purQ, Phosphoribosylformylglycinamidine synthase subunit PurQ (C3PBM9; by sequence model); gatA, Aspartyl/glutamyl-tRNA(Asn/Gln) amidotransferase subunit A (C3PBQ4; by sequence model)
- Bacillus anthracis (strain CDC 684 / NRRL 3495): purQ, Phosphoribosylformylglycinamidine synthase subunit PurQ (C3L531; by sequence model); gatA, Aspartyl/glutamyl-tRNA(Asn/Gln) amidotransferase subunit A (C3L559; by sequence model); hisH, Imidazole glycerol phosphate synthase subunit HisH (C3L9P9; by sequence model); pyrG, CTP synthase (C3LFL2; by sequence model); pdxT, Pyridoxal 5'-phosphate synthase subunit PdxT (C3LIY8; by sequence model)
- Bacillus caldolyticus: carA, Carbamoyl phosphate synthase small chain (P52557; by sequence model)
- Bacillus cereus (strain 03BB102): hisH, Imidazole glycerol phosphate synthase subunit HisH (C1EMQ5; by sequence model); pdxT, Pyridoxal 5'-phosphate synthase subunit PdxT (C1ES18; by sequence model); purQ, Phosphoribosylformylglycinamidine synthase subunit PurQ (C1EV62; by sequence model); gatA, Aspartyl/glutamyl-tRNA(Asn/Gln) amidotransferase subunit A (C1EV88; by sequence model); glsA, Glutaminase (C1EWD5; by sequence model); pyrG, CTP synthase (C1F0R6; by sequence model)
- Bacillus cereus (strain AH187): hisH, Imidazole glycerol phosphate synthase subunit HisH (B7HKD2; by sequence model); pdxT, Pyridoxal 5'-phosphate synthase subunit PdxT (B7HPS7; by sequence model); purQ, Phosphoribosylformylglycinamidine synthase subunit PurQ (B7HS31; by sequence model); gatA, Aspartyl/glutamyl-tRNA(Asn/Gln) amidotransferase subunit A (B7HSY0; by sequence model); pyrG, CTP synthase (B7HY98; by sequence model)
- Bacillus cereus (strain AH820): hisH, Imidazole glycerol phosphate synthase subunit HisH (B7JFZ3; by sequence model); pyrG, CTP synthase (B7JHG1; by sequence model); pdxT, Pyridoxal 5'-phosphate synthase subunit PdxT (B7JJC7; by sequence model); purQ, Phosphoribosylformylglycinamidine synthase subunit PurQ (B7JM84; by sequence model); gatA, Aspartyl/glutamyl-tRNA(Asn/Gln) amidotransferase subunit A (B7JMB2; by sequence model)
- Bacillus cereus (strain ATCC 10987 / NRS 248): hisH, Imidazole glycerol phosphate synthase subunit HisH (P61778; by sequence model); pyrG, CTP synthase (Q72XB0; by sequence model); carA, Carbamoyl phosphate synthase small chain (Q732I2; by sequence model); glsA, Glutaminase (Q73E07; by sequence model); gatA, Aspartyl/glutamyl-tRNA(Asn/Gln) amidotransferase subunit A (Q73EK8; by sequence model); purQ, Phosphoribosylformylglycinamidine synthase subunit PurQ (Q73EN6; by sequence model); pdxT, Pyridoxal 5'-phosphate synthase subunit PdxT (Q73FJ4; by sequence model)
- Bacillus cereus (strain ATCC 14579 / DSM 31 / CCUG 7414 / JCM 2152 / NBRC 15305 / NCIMB 9373 / NCTC 2599 / NRRL B-3711): pyrG, CTP synthase (Q814T2; by sequence model); carA, Carbamoyl phosphate synthase small chain (Q819S2; by sequence model); glsA2, Glutaminase 2 (Q81BN7; by sequence model); hisH, Imidazole glycerol phosphate synthase subunit HisH (Q81G04; by sequence model); glsA1, Glutaminase 1 (Q81IB3; by sequence model); gatA, Aspartyl/glutamyl-tRNA(Asn/Gln) amidotransferase subunit A (Q81IN3; by sequence model); purQ, Phosphoribosylformylglycinamidine synthase subunit PurQ (Q81IQ4; by sequence model); pdxT, Pyridoxal 5'-phosphate synthase subunit PdxT (Q81JC5; by sequence model)
- Bacillus cereus (strain B4264): purQ, Phosphoribosylformylglycinamidine synthase subunit PurQ (B7H4T5; by sequence model); gatA, Aspartyl/glutamyl-tRNA(Asn/Gln) amidotransferase subunit A (B7H4W2; by sequence model); pyrG, CTP synthase (B7HFN6; by sequence model); hisH, Imidazole glycerol phosphate synthase subunit HisH (B7HHG3; by sequence model); pdxT, Pyridoxal 5'-phosphate synthase subunit PdxT (B7HII4; by sequence model)
- Bacillus cereus (strain G9842): hisH, Imidazole glycerol phosphate synthase subunit HisH (B7INA1; by sequence model); pyrG, CTP synthase (B7IQZ1; by sequence model); pdxT, Pyridoxal 5'-phosphate synthase subunit PdxT (B7IS30; by sequence model); purQ, Phosphoribosylformylglycinamidine synthase subunit PurQ (B7IUV2; by sequence model); gatA, Aspartyl/glutamyl-tRNA(Asn/Gln) amidotransferase subunit A (B7IUX9; by sequence model)
- Bacillus cereus (strain Q1): pyrG, CTP synthase (B9IRX1; by sequence model); hisH, Imidazole glycerol phosphate synthase subunit HisH (B9IUZ8; by sequence model); pdxT, Pyridoxal 5'-phosphate synthase subunit PdxT (B9IYH9; by sequence model); purQ, Phosphoribosylformylglycinamidine synthase subunit PurQ (B9J1K4; by sequence model); gatA, Aspartyl/glutamyl-tRNA(Asn/Gln) amidotransferase subunit A (B9J1N0; by sequence model)
- Bacillus cereus (strain ZK / E33L): pyrG, CTP synthase (Q630R0; by sequence model); carA, Carbamoyl phosphate synthase small chain (Q636D9; by sequence model); hisH, Imidazole glycerol phosphate synthase subunit HisH (Q63DX0; by sequence model); gatA, Aspartyl/glutamyl-tRNA(Asn/Gln) amidotransferase subunit A (Q63GR0; by sequence model); purQ, Phosphoribosylformylglycinamidine synthase subunit PurQ (Q63GT4; by sequence model); pdxT, Pyridoxal 5'-phosphate synthase subunit PdxT (Q63HF7; by sequence model)
- Bacillus cytotoxicus (strain DSM 22905 / CIP 110041 / 391-98 / NVH 391-98): pdxT, Pyridoxal 5'-phosphate synthase subunit PdxT (A7GJS9; by sequence model); purQ, Phosphoribosylformylglycinamidine synthase subunit PurQ (A7GKH7; by sequence model); gatA, Aspartyl/glutamyl-tRNA(Asn/Gln) amidotransferase subunit A (A7GKK3; by sequence model); glsA, Glutaminase (A7GKX3; by sequence model); hisH, Imidazole glycerol phosphate synthase subunit HisH (A7GMU8; by sequence model); pyrG, CTP synthase (A7GV88; by sequence model)
- Bacillus licheniformis (strain ATCC 14580 / DSM 13 / JCM 2505 / CCUG 7422 / NBRC 12200 / NCIMB 9375 / NCTC 10341 / NRRL NRS-1264 / Gibson 46): pyrG, CTP synthase (Q65DT7; by sequence model); hisH, Imidazole glycerol phosphate synthase subunit HisH (Q65EG1; by sequence model); gatA, Aspartyl/glutamyl-tRNA(Asn/Gln) amidotransferase subunit A (Q65MP8; by sequence model); purQ, Phosphoribosylformylglycinamidine synthase subunit PurQ (Q65MS9; by sequence model); pdxT, Pyridoxal 5'-phosphate synthase subunit PdxT (Q65PL1; by sequence model)
- Bacillus mycoides (strain KBAB4) (Bacillus weihenstephanensis): hisH, Imidazole glycerol phosphate synthase subunit HisH (A9VLH5; by sequence model); pdxT, Pyridoxal 5'-phosphate synthase subunit PdxT (A9VMA0; by sequence model); purQ, Phosphoribosylformylglycinamidine synthase subunit PurQ (A9VRF0; by sequence model); gatA, Aspartyl/glutamyl-tRNA(Asn/Gln) amidotransferase subunit A (A9VRH7; by sequence model); pyrG, CTP synthase (A9VSD6; by sequence model); glsA, Glutaminase (A9VSP6; by sequence model)
- Bacillus pumilus (strain SAFR-032): pdxT, Pyridoxal 5'-phosphate synthase subunit PdxT (A8FAD6; by sequence model); purQ, Phosphoribosylformylglycinamidine synthase subunit PurQ (A8FAM6; by sequence model); gatA, Aspartyl/glutamyl-tRNA(Asn/Gln) amidotransferase subunit A (A8FAS0; by sequence model); hisH, Imidazole glycerol phosphate synthase subunit HisH (A8FHR1; by sequence model); pyrG, CTP synthase (A8FIE5; by sequence model)
- Bacillus thuringiensis (strain Al Hakam): pdxT, Pyridoxal 5'-phosphate synthase subunit PdxT (A0R890; by sequence model); purQ, Phosphoribosylformylglycinamidine synthase subunit PurQ (A0R8Z5; by sequence model); gatA, Aspartyl/glutamyl-tRNA(Asn/Gln) amidotransferase subunit A (A0R921; by sequence model); hisH, Imidazole glycerol phosphate synthase subunit HisH (A0RBM0; by sequence model); pyrG, CTP synthase (A0RLC3; by sequence model)
- Bacillus thuringiensis subsp. konkukian (strain 97-27): pyrG, CTP synthase (Q6HAU5; by sequence model); carA, Carbamoyl phosphate synthase small chain (Q6HES7; by sequence model); hisH, Imidazole glycerol phosphate synthase subunit HisH (Q6HLE5; by sequence model); gatA, Aspartyl/glutamyl-tRNA(Asn/Gln) amidotransferase subunit A (Q6HP81; by sequence model); purQ, Phosphoribosylformylglycinamidine synthase subunit PurQ (Q6HPA5; by sequence model); pdxT, Pyridoxal 5'-phosphate synthase subunit PdxT (Q6HQ04; by sequence model)
- Bacillus velezensis (strain DSM 23117 / BGSC 10A6 / LMG 26770 / FZB42) (Bacillus amyloliquefaciens subsp. plantarum): pdxT, Pyridoxal 5'-phosphate synthase subunit PdxT (A7Z0D4; by sequence model); purQ, Phosphoribosylformylglycinamidine synthase subunit PurQ (A7Z248; by sequence model); gatA, Aspartyl/glutamyl-tRNA(Asn/Gln) amidotransferase subunit A (A7Z267; by sequence model); hisH, Imidazole glycerol phosphate synthase subunit HisH (A7Z964; by sequence model); pyrG, CTP synthase (A7Z9T4; by sequence model)
- Bacteroides fragilis (strain ATCC 25285 / DSM 2151 / CCUG 4856 / JCM 11019 / LMG 10263 / NCTC 9343 / Onslow / VPI 2553 / EN-2): hisH, Imidazole glycerol phosphate synthase subunit HisH (Q5LBD5; by sequence model); pyrG, CTP synthase (Q5LC42; by sequence model); glsA, Glutaminase (Q5LI65; by sequence model)
- Bacteroides fragilis (strain YCH46): hisH, Imidazole glycerol phosphate synthase subunit HisH (Q64RT0; by sequence model); pyrG, CTP synthase (Q64T27; by sequence model); glsA, Glutaminase (Q64Z72; by sequence model)
- Bacteroides thetaiotaomicron (strain ATCC 29148 / DSM 2079 / JCM 5827 / CCUG 10774 / NCTC 10582 / VPI-5482 / E50): glsA, Glutaminase (Q8A4M8; by sequence model); hisH, Imidazole glycerol phosphate synthase subunit HisH (Q8A7Z4; by sequence model); pyrG, CTP synthase (Q8AA75; by sequence model)
- Bartonella bacilliformis (strain ATCC 35685 / KC583 / Herrer 020/F12,63): pyrG, CTP synthase (A1US92; by sequence model); gatA, Aspartyl/glutamyl-tRNA(Asn/Gln) amidotransferase subunit A (A1UT20; by sequence model); carA, Carbamoyl phosphate synthase small chain (A1UTE8; by sequence model)
- Bartonella henselae (strain ATCC 49882 / DSM 28221 / CCUG 30454 / Houston 1) (Rochalimaea henselae): purQ, Phosphoribosylformylglycinamidine synthase subunit PurQ (Q6G336; by sequence model); gatA, Aspartyl/glutamyl-tRNA(Asn/Gln) amidotransferase subunit A (Q6G3E9; by sequence model); pyrG, CTP synthase (Q6G410; by sequence model); carA, Carbamoyl phosphate synthase small chain (Q6G5M0; by sequence model)
- Bartonella quintana (strain Toulouse) (Rochalimaea quintana): carA, Carbamoyl phosphate synthase small chain (Q6FZ66; by sequence model); purQ, Phosphoribosylformylglycinamidine synthase subunit PurQ (Q6FZJ0; by sequence model); gatA, Aspartyl/glutamyl-tRNA(Asn/Gln) amidotransferase subunit A (Q6FZS9; by sequence model); pyrG, CTP synthase (Q6G027; by sequence model)
- Bartonella tribocorum (strain DSM 28219 / CCUG 45778 / CIP 105476 / IBS 506): pyrG, CTP synthase (A9IS43; by sequence model); gatA, Aspartyl/glutamyl-tRNA(Asn/Gln) amidotransferase subunit A (A9IU58; by sequence model); carA, Carbamoyl phosphate synthase small chain (A9IWF8; by sequence model)
- Baumannia cicadellinicola subsp. Homalodisca coagulata: pyrG, CTP synthase (Q1LTN7; by sequence model)
- Bdellovibrio bacteriovorus (strain ATCC 15356 / DSM 50701 / NCIMB 9529 / HD100): hisH, Imidazole glycerol phosphate synthase subunit HisH (P60597; by sequence model); pyrG, CTP synthase (Q6MPP0; by sequence model); gatA, Aspartyl/glutamyl-tRNA(Asn/Gln) amidotransferase subunit A (Q6MRL7; by sequence model)
- Beijerinckia indica subsp. indica (strain ATCC 9039 / DSM 1715 / NCIMB 8712): gatA, Aspartyl/glutamyl-tRNA(Asn/Gln) amidotransferase subunit A (B2IEA4; by sequence model); pyrG, CTP synthase (B2IKQ2; by sequence model)
- Bifidobacterium adolescentis (strain ATCC 15703 / DSM 20083 / NCTC 11814 / E194a): pdxT, Pyridoxal 5'-phosphate synthase subunit PdxT (A1A3A4; by sequence model)
- Bifidobacterium longum (strain DJO10A): carA, Carbamoyl phosphate synthase small chain (B3DQ31; by sequence model); gatA, Aspartyl/glutamyl-tRNA(Asn/Gln) amidotransferase subunit A (B3DU32; by sequence model)
- Bifidobacterium longum (strain NCC 2705): hisH, Imidazole glycerol phosphate synthase subunit HisH (Q8G4S6; by sequence model); pdxT, Pyridoxal 5'-phosphate synthase subunit PdxT (Q8G575; by sequence model); pyrG, CTP synthase (Q8G5X7; by sequence model); gatA, Aspartyl/glutamyl-tRNA(Asn/Gln) amidotransferase subunit A (Q8G768; by sequence model); carA, Carbamoyl phosphate synthase small chain (Q8G816; by sequence model)
